MNXR159953: O antigen group O:43 flippase

Reaction: Periplasmic O antigen group O:43 repeat unit on undecaprenyl diphosphate carrier [side 1] = Periplasmic O antigen group O:43 repeat unit on undecaprenyl diphosphate carrier [side 2]
Mass and charge balanced. Transport between compartments.
Compounds:
- Periplasmic O antigen group O:43 repeat unit on undecaprenyl diphosphate carrier (MNXM1094373; biggM:udcdpglcnac_a1_3_galnac_b1_3_gal_a1_3_gal_a1_2_fuc)

The same reaction in each source database:
- BiGG OA43F (O antigen group O:43 flippase): Periplasmic O antigen group O:43 repeat unit on undecaprenyl diphosphate carrier [periplasm] = Periplasmic O antigen group O:43 repeat unit on undecaprenyl diphosphate carrier [cytosol]
